CNOT2 (CCR4-NOT transcription complex, subunit 2)
Signalling relations curated in SPIKE. Organism: Homo sapiens.

- Upstream: ATM regulates (effect not stated) CNOT2 by phosphorylation [Matsuoka 2007, PMID 17525332]
- Interacts with: CNOT1 (IP) [PMID 16778766]; CNOT8 (IP) [PMID 16778766]; HK2 (IP) [PMID 16713569]; TOB1 [PMID 18377426]; CNOT3 (IP) [PMID 16189514]; CCR4 (IP) [PMID 17452450]